Organism: Escherichia coli K-12 MG1655
General function: pilus
Specific function: Part of the ecpRABCDE operon, which encodes the E.coli common pilus (ECP). ECP is found in both commensal and pathogenic strains and plays a dual role in early-stage biofilm development and host cell recognition. Tip pilus adhesin, which is required for assembly of EcpA into fibers (By similarity).

Gene Ontology
Function: pilus

Protein: Fimbria adhesin EcpD (ecpD, b0290, UniProt P77694)